Ortholog: pyruvate dehydrogenase E1 component subunit alpha
KEGG ortholog K00161
Symbol: PDHA, pdhA
EC: 1.2.4.1

## Reactions catalysed
Pyruvate + Thiamin diphosphate <=> 2-(alpha-Hydroxyethyl)thiamine diphosphate + CO2 (R00014)
Pyruvate + CoA + NAD+ <=> Acetyl-CoA + CO2 + NADH + H+ (R00209)
Pyruvate + Enzyme N6-(lipoyl)lysine <=> [Dihydrolipoyllysine-residue acetyltransferase] S-acetyldihydrolipoyllysine + CO2 (R01699)
2-(alpha-Hydroxyethyl)thiamine diphosphate + Enzyme N6-(lipoyl)lysine <=> [Dihydrolipoyllysine-residue acetyltransferase] S-acetyldihydrolipoyllysine + Thiamin diphosphate (R03270)

## Pathways
Glycolysis / Gluconeogenesis (map00010)
Citrate cycle (TCA cycle) (map00020)
Pyruvate metabolism (map00620)
Lipoic acid metabolism (map00785)
Metabolic pathways (map01100)
Biosynthesis of secondary metabolites (map01110)
Microbial metabolism in diverse environments (map01120)
Carbon metabolism (map01200)
2-Oxocarboxylic acid metabolism (map01210)
HIF-1 signaling pathway (map04066)
Glucagon signaling pathway (map04922)
Central carbon metabolism in cancer (map05230)
Diabetic cardiomyopathy (map05415)

## Modules
Pyruvate oxidation, pyruvate => acetyl-CoA (M00307)

## Diseases
Pyruvate dehydrogenase complex deficiency (H00072)
Spermatogenic failure (H01282)
Pyruvate dehydrogenase E1-alpha deficiency (H01997)

## Functional classification
Enzymes > 1. Oxidoreductases > 1.2  Acting on the aldehyde or oxo group of donors > 1.2.4  With a disulfide as acceptor > 1.2.4.1  pyruvate dehydrogenase (acetyl-transferring)
Enzymes of 2-oxocarboxylic acid metabolism [br01601.html] > 2-Oxoacid oxidizing enzymes

## Genes in model organisms
Homo sapiens (human): PDHA1, PDHA2
Mus musculus (house mouse): Pdha1, Pdha2
Drosophila melanogaster (fruit fly): Pdha, CG7024
Caenorhabditis elegans (nematode): pdha-1
Saccharomyces cerevisiae (budding yeast): PDA1
Arabidopsis thaliana (thale cress): PDH-E1_ALPHA, IAR4, E1_ALPHA
Bacillus subtilis subsp. subtilis 168: pdhA
Rattus norvegicus (rat): Pdha2, Pdha1
Danio rerio (zebrafish): pdha1a, pdha1b
Schizosaccharomyces pombe (fission yeast): pda1
Oryza sativa japonica (Japanese rice): OsJ_08320, OsJ_13591, PDHE1-A
Synechocystis sp. PCC 6803: slr1934

## Cross-references
COG: COG1071
GO: 0004739

## References
Fries M et al. Reaction mechanism of the heterotetrameric (alpha2beta2) E1 component of 2-oxo acid dehydrogenase multienzyme complexes. Biochemistry 42:6996-7002 (2003) doi:10.1021/bi027397z
Kato M et al. Structural basis for inactivation of the human pyruvate dehydrogenase complex by phosphorylation: role of disordered phosphorylation loops. Structure 16:1849-59 (2008) doi:10.1016/j.str.2008.10.010
Ho L et al. Characterization of cDNAs encoding human pyruvate dehydrogenase alpha subunit. Proc Natl Acad Sci U S A 86:5330-4 (1989) PMID:2748588
